SIRT1
Type: protein
Organism: Homo sapiens
Identifier: Q96EB6
Protein name: NAD-dependent protein deacetylase sirtuin-1

Targets:
1. SIRT1 up-regulates Cell_cycle_block (phenotype) (indirect). PMID 14976264
2. SIRT1 up-regulates NCOR1. PMID 22395773
3. SIRT1 up-regulates NCOR2. PMID 22395773
4. SIRT1 down-regulates Apoptosis (phenotype) (indirect). PMID 14976264
5. SIRT1 down-regulates Cell_cycle_progress (phenotype) (indirect). PMID 14976264
6. SIRT1 down-regulates Cell_death (phenotype) (indirect). PMID 14976264
7. SIRT1 down-regulates the activity of FOXO (protein family) (indirect). PMID 14976264
8. SIRT1 down-regulates FOXO (protein family) (indirect). PMID 24003218
9. SIRT1 down-regulates the activity of MYOD1. PMID 12887892
10. SIRT1 down-regulates the activity of CLOCK/BMAL1 (complex) by binding. PMID 19299583
11. SIRT1 destabilizes FOXO (protein family) by binding. PMID 24003218
12. SIRT1 up-regulates the quantity of 2''-O-acetyl-ADP-D-ribose(2-) (small molecule) by chemical modification. PMID 18662546
13. SIRT1 up-regulates the quantity of nicotinamide (small molecule) by chemical modification. PMID 18662546
14. SIRT1 up-regulates the activity of AKT (protein family) by deacetylation at Lys14. PMID 21775285
15. SIRT1 up-regulates the activity of AKT1 by deacetylation at Lys14. PMID 21775285
16. SIRT1 up-regulates CRTC1 by deacetylation. PMID 22179316
17. SIRT1 up-regulates the quantity of CTNNB1 by deacetylation. PMID 27776347
18. SIRT1 up-regulates FOXO (protein family) by deacetylation. PMID 15126506
19. SIRT1 up-regulates the activity of FOXO (protein family) by deacetylation. PMID 14976264
20. SIRT1 up-regulates the activity of FOXO1 by deacetylation. PMID 22395773
21. SIRT1 up-regulates the activity of FOXO3 by deacetylation. PMID 14976264
22. SIRT1 up-regulates FOXO4 by deacetylation. PMID 15126506
23. SIRT1 up-regulates the activity of NHLH2 by deacetylation at Lys49. PMID 22169038
24. SIRT1 up-regulates the activity of PLCG1 by deacetylation. PMID 24870244
25. SIRT1 up-regulates the activity of PPARGC1A by deacetylation. PMID 20640476, PMID 24003218
26. SIRT1 up-regulates the activity of XPA by deacetylation at Lys215, Lys63, Lys67. PMID 30327428
27. SIRT1 down-regulates EP300 by deacetylation at Lys1020, Lys1024. PMID 19047049
28. SIRT1 down-regulates FOXL2 by deacetylation. PMID 19010791
29. SIRT1 destabilizes FOXO1 by deacetylation. PMID 24003218
30. SIRT1 down-regulates the activity of FOXO3 by deacetylation. PMID 24003218, PMID 14976264
31. SIRT1 down-regulates NOTCH1 by deacetylation. PMID 22223095
32. SIRT1 down-regulates the activity of RELA by deacetylation at Lys310. PMID 15152190
33. SIRT1 down-regulates SMAD7 by deacetylation at Lys70, Lys64. PMID 17098745
34. SIRT1 destabilizes TP53 by deacetylation. PMID 25280219
35. SIRT1 down-regulates TP53 by deacetylation at Lys382. PMID 19047049
36. SIRT1 down-regulates the activity of XBP1 by deacetylation. PMID 20955178
37. SIRT1 increases the expression of ABCB1 by transcriptional regulation (indirect). PMID 20713551
38. SIRT1 increases the expression of ACAN by transcriptional regulation (indirect). PMID 21337390
39. SIRT1 increases the expression of HYOU1 by transcriptional regulation (indirect). PMID 22564731
40. SIRT1 increases the expression of PPARGC1A by transcriptional regulation. PMID 21633182
41. SIRT1 up-regulates the quantity of PPARGC1A by transcriptional regulation (indirect). PMID 19553684
42. SIRT1 increases the expression of SOD2 by transcriptional regulation (indirect). PMID 20089851
43. SIRT1 represses the expression of ADAMTS5 by transcriptional regulation (indirect). PMID 21337390
44. SIRT1 represses the expression of COL10A1 by transcriptional regulation (indirect). PMID 21337390
45. SIRT1 represses the expression of PPARG by transcriptional regulation. PMID 21633182